Lipid Metabolism:Steroid biosynthesis (Biosynthesis of Zymosterol and Ergosterol) in an organism that the file does not name
Subsystem of OptFlux repository model iCY1106, a genome-scale metabolic model of an organism that the file does not name. It holds 2 reactions and 1 gene.

reaction | equation | compartment | EC | gene rule | PMID
MAL1196: C-5 sterol desaturase (ERG3) | NADPH + Episterol -> 3 H+ + nicotinamide adenine dinucleotide phosphate + ergosta-5,7-dienol | cytoplasm | 1.14.21.6 | MA-182-95 | -
MAL1197: C-8 sterol isomerase (ERG1) | Episterol <-> fecosterol | cytoplasm | - | - | -